One subsystem of Human-GEM, a genome-scale metabolic model of Homo sapiens: 43 reactions and 68 genes.

reaction | equation | compartment | EC | gene rule | PMID
ethanol:NAD+ oxidoreductase | ethanol + NAD+ -> acetaldehyde + H+ + NADH | cytosol | 1.1.1.1, 1.1.1.71 | ADH6 or ADH1A or ADH7 or ADH1B or ADH5 or ADH4 or ADH1C | 10868354, 12491384, 12818203, 14674758, 15289102, 15299346, 15327949, 15682493, 15713978
Acetaldehyde:NADP+ oxidoreductase | acetaldehyde + H2O + NADP+ -> acetate + 2 H+ + NADPH | cytosol | 1.2.1.5 | ALDH3B1 or ALDH3A1 or ALDH3B2 | 16411662, 2060039, 7779080, 8155713, 8605195, 9228057
Acetate:CoA ligase (AMP-forming) | acetate + ATP + CoA -> acetyl-CoA + AMP + PPi | cytosol | 6.2.1.1 | ACSS2 | 10843999, 11150295, 2884217, 4737256, 5995
ATP:acetate adenylyltransferase | acetate + ATP + H+ -> acetyl adenylate + PPi | cytosol | 6.2.1.1 | ACSS2 | 10843999, 14086739, 238571, 2901103
acetyl adenylate:CoA acetyltransferase | acetyl adenylate + CoA -> acetyl-CoA + AMP + H+ | cytosol | 6.2.1.1 | ACSS2 | 10843999, 14086739, 238571, 2901103
Ethanol:NADP+ oxidoreductase | ethanol + NADP+ -> acetaldehyde + H+ + NADPH | cytosol | 1.1.1.2 | AKR1A1 | -
(S)-Lactate:NAD+ oxidoreductase | H+ + NADH + pyruvate <-> L-lactate + NAD+ | peroxisome | 1.1.1.27 | LDHB or LDHA | 12042361, 17045662, 7449128, 9927705, 25247702
Acetaldehyde:NAD+ oxidoreductase | acetaldehyde + H2O + NAD+ -> acetate + 2 H+ + NADH | mitochondria | 1.2.1.3 | ALDH3A2 or ALDH2 or ALDH1B1 or ALDH9A1 or ALDH7A1 | -
Acetate:CoA ligase (AMP-forming) | acetate + ATP + CoA -> acetyl-CoA + AMP + PPi | mitochondria | 6.2.1.1 | ACSS3 or ACSS1 | 10843999, 11150295, 2884217, 4737256, 5995
sedoheptulose 1,7-bisphosphate D-glyceraldehyde-3-phosphate-lyase | DHAP + erythrose-4-phosphate -> sedoheptulose-1,7-bisphosphate | cytosol | 4.1.2.13 | ALDOC or ALDOB | 10214945, 2198022, 4052378, 4084320, 6952783
2-Oxopropanal:NADP+ oxidoreductase | H2O + methylglyoxal + NADP+ -> 2 H+ + NADPH + pyruvate | cytosol | 1.2.1.49 | - | 20958, 4383524, 4391087, 6014, 7107625, 7107626, 7144586, 7763257, 7993370
(S)-Lactate:NAD+ oxidoreductase | H+ + NADH + pyruvate <-> L-lactate + NAD+ | cytosol | 1.1.1.27 | LDHB or LDHA or LDHC or LDHAL6A | 12042361, 17045662, 7449128, 9927705
2-phospho-D-glycerate hydro-lyase (phosphoenolpyruvate-forming) | 2-phospho-D-glycerate <-> H2O + PEP | cytosol | 4.2.1.11 | ENO1 or ENO3 or ENO2 | 3536714, 7357031
ATP:pyruvate 2-O-phosphotransferase | ADP + H+ + PEP -> ATP + pyruvate | cytosol | 2.7.1.40 | PKM or PKLR | 1009117, 7154942
D-phosphoglycerate 2,3-phosphomutase | 2-phospho-D-glycerate <-> 3-phospho-D-glycerate | cytosol | 5.4.2.11 | PGAM2 or PGAM1 or BPGM or PGAM4 | 2840859, 6322090, 9688259
ATP:3-phospho-D-glycerate 1-phosphotransferase | 1,3-bisphospho-D-glycerate + ADP <-> 3-phospho-D-glycerate + ATP | cytosol | 2.7.2.3 | CRISP3 or PGK1 or PGK2 | 367367, 4203909
3-Phospho-D-glyceroyl phosphate phosphohydrolase | 1,3-bisphospho-D-glycerate + H2O -> 3-phospho-D-glycerate + H+ + Pi | cytosol | 3.6.1.7 | ACYP1 or ACYP2 | -
3-phospho-D-glycerate 1,2-phosphomutase | 1,3-bisphospho-D-glycerate -> 2,3-bisphospho-D-glycerate + H+ | cytosol | 5.4.2.11, 5.4.2.4 | PGAM2 or PGAM1 or BPGM or PGAM4 | -
2,3-bisphospho-D-glycerate 2-phosphohydrolase | 2,3-bisphospho-D-glycerate + H2O -> 3-phospho-D-glycerate + Pi | cytosol | - | BPGM | -
D-glyceraldehyde-3-phosphate:NAD+ oxidoreductase (phosphorylating) | 1,3-bisphospho-D-glycerate + H+ + NADH <-> D-glyceraldehyde 3-phosphate + NAD+ + Pi | cytosol | 1.2.1.12 | GAPDHS or GAPDH | 12027953, 14993695, 3370218, 7144574
fructose-bisphosphate aldolase (DHAP) | DHAP + D-glyceraldehyde 3-phosphate <-> fructose-1,6-bisphosphate | cytosol | 4.1.2.13 | ALDOC or ALDOB or ALDOA | 10641038, 10797566, 12417303, 12676688, 1392515, 2752067
D-Fructose-1,6-bisphosphate 1-phosphohydrolase | fructose-1,6-bisphosphate + H2O -> fructose-6-phosphate + Pi | cytosol | 3.1.3.11 | FBP2 or FBP1 | 15295071, 214743, 3032541
ATP:D-fructose-6-phosphate 1-phosphotransferase | ATP + fructose-6-phosphate -> ADP + fructose-1,6-bisphosphate + H+ | cytosol | 2.7.1.11 | PFKP or PFKL or PFKM | 12049998, 5667967
UTP:D-fructose-6-phosphate 1-phosphotransferase | fructose-6-phosphate + UTP -> fructose-1,6-bisphosphate + H+ + UDP | cytosol | 2.7.1.11 | PFKP or PFKL or PFKM | 11945275, 4276999
D-glucose-6-phosphate aldose-ketose-isomerase | fructose-6-phosphate <-> glucose-6-phosphate | cytosol | 5.3.1.9 | GPI | 2272676, 2843500
alpha-D-glucose 1,6-phosphomutase | glucose-1-phosphate <-> glucose-6-phosphate | cytosol | 5.4.2.2, 5.4.2.5, 5.4.2.6 | PGM1 or PGM2 | 600270
D-glyceraldehyde-3-phosphate aldose-ketose-isomerase | DHAP <-> D-glyceraldehyde 3-phosphate | cytosol | 5.3.1.1 | TPI1 | 1168838, 15262334, 15522269, 1959537, 2339591
catalase (ethanol) | ethanol + H2O2 -> acetaldehyde + 2 H2O | peroxisome | 1.11.1.6 | CAT | -
cytochrome P450 (ethanol) | ethanol + H+ + NADPH + O2 -> acetaldehyde + 2 H2O + NADP+ | cytosol | 1.14.14.1 | CYP2E1 | -
aldose 1-epimerase (alpha-D-glucose) | alpha-D-glucose -> beta-D-glucose | nucleus | 5.1.3.3 | GALM | -
aldose 1-epimerase (alpha-D-glucose) | alpha-D-glucose -> beta-D-glucose | cytosol | 5.1.3.3 | GALM | -
D-glucose 1-epimerase | beta-D-glucose <-> glucose | cytosol | 5.1.3.3 | GALM | -
ATP:D-glucose 6-phosphotransferase | ATP + glucose -> ADP + glucose-6-phosphate + H+ | cytosol | 2.7.1.1, 2.7.1.2, 2.7.1.147 | GCK or HKDC1 or HK1 or HK2 or HK3 | 16906315, 7061426, 7150652, 8717435
ADP:D-glucose 6-phosphotransferase | ADP + glucose -> AMP + glucose-6-phosphate + H+ | cytosol | 2.7.1.147 | ADPGK | -
aldehyde dehydrogenase (NADP(+)) (octanal) | H2O + NADP+ + octanal -> 2 H+ + NADPH + octanoic acid | cytosol | 1.2.1.3, 1.2.1.5 | ALDH3B1 | -
aldehyde dehydrogenase (NADP(+)) (hexanal) | H2O + NADP+ + hexanal -> 2 H+ + hexanoic acid + NADPH | cytosol | 1.2.1.3, 1.2.1.5 | ALDH3B1 | -
aldehyde dehydrogenase (NADP(+)) (4-hydroxy-2-nonenal) | 4-hydroxy-2-nonenal + H2O + NADP+ -> 2 H+ + NADPH + (E)-4-hydroxynon-2-enoate | cytosol | 1.2.1.- | ALDH3B1 | -
aldehyde dehydrogenase (NADP(+)) ((2E)-octenal) | H2O + NADP+ + (2E)-octenal -> 2 H+ + NADPH + (2E)-octenoate | cytosol | 1.2.1.5 | ALDH3B1 | -
aldehyde dehydrogenase (NAD(+)) ((2E)-octenal) | H2O + NAD+ + (2E)-octenal -> 2 H+ + NADH + (2E)-octenoate | cytosol | 1.2.1.- | ALDH3B1 | -
pyruvate dehydrogenase (acetyl-transferring) (2-(alpha-hydroxyethyl)thiamine-diphosphate) | 2-(alpha-hydroxyethyl)thiamine-diphosphate + lipoamide -> S-acetyldihydrolipoamide + thiamin-PP | mitochondria | - | (PDHA1 and PDHB and DLAT) or (PDHA2 and PDHB and DLAT) | -
acetyl-CoA:enzyme N6-(dihydrolipoyl)lysine S-acetyltransferase | CoA + S-acetyldihydrolipoamide -> acetyl-CoA + dihydrolipoamide | mitochondria | 2.3.1.12 | PDHX and DLAT | 12108679, 14741190
D-Glucose-6-phosphate phosphohydrolase | glucose-6-phosphate + H2O -> glucose + Pi | endoplasmic reticulum | 3.1.3.9 | G6PC1 or G6PC3 or G6PC2 | 12101013, 12485600, 1662952, 6291517, 6321405, 6935637
glucose-6-phosphatase (carbamoyl-phosphate) | carbamoyl-phosphate + glucose -> CO2 + glucose-6-phosphate + NH3 | endoplasmic reticulum | 3.1.3.9 | G6PC2 | -

Subsystem: Glycolysis / Gluconeogenesis